# HutC regulon

Organism: Colwellia psychrerythraea 34H
Source: RegPrecise 3
Regulator type: Transcription factor
Size: 17 genes in 5 operons
Method: comparative genomics reconstruction; positions are relative to the first gene's start codon

Regulated operons:
Operon hisG-hisD-hisC-hisB-hisH-hisA-hisF-hisI
  Site: TAAATTGTATATACATGACG at -54 (score 5)
  hisG (CPS_3889): ATP phosphoribosyltransferase (EC 2.4.2.17)
  hisD (CPS_3890): Histidinol dehydrogenase (EC 1.1.1.23)
  hisC (CPS_3891): Histidinol-phosphate aminotransferase (EC 2.6.1.9)
  hisB (CPS_3892): Histidinol-phosphatase (EC 3.1.3.15) / Imidazoleglycerol-phosphate dehydratase (EC 4.2.1.19)
  hisH (CPS_3893): Imidazole glycerol phosphate synthase amidotransferase subunit (EC 2.4.2.-)
  hisA (CPS_3894): Phosphoribosylformimino-5-aminoimidazole carboxamide ribotide isomerase (EC 5.3.1.16)
  hisF (CPS_3895): Imidazole glycerol phosphate synthase cyclase subunit (EC 4.1.3.-)
  hisI (CPS_3896): Phosphoribosyl-AMP cyclohydrolase (EC 3.5.4.19) / Phosphoribosyl-ATP pyrophosphatase (EC 3.6.1.31)
Operon hutI
  Site: AGAGTTGTATATACAAGTTG at -153 (score 5.5)
  hutI (CPS_0911): Imidazolonepropionase (EC 3.5.2.7)
Operon hutX-hutW-hutV
  Site: GAGCGGGTATATACATAAAT at -192 (score 3.8)
  hutX (CPS_4933): Amino acid ABC transporter, periplasmic amino acid-binding protein
  hutW (CPS_4934): L-proline glycine betaine ABC transport system permease protein ProW (TC 3.A.1.12.1)
  hutV (CPS_4935): L-proline glycine betaine ABC transport system permease protein ProV (TC 3.A.1.12.1)
Operon hutC-hutU-hutH
  Site: CAACTTGTATATACAACTCT at -80 (score 5.5)
  hutC (CPS_0910): Histidine utilization repressor, GntR family
  hutU (CPS_0909): Urocanate hydratase (EC 4.2.1.49)
  hutH (CPS_0908): Histidine ammonia-lyase (EC 4.3.1.3)
Operon hutG-hutF
  Site: CAAGTTGTATATACAATTTG at -46 (score 5.1)
  hutG (CPS_4353): N-formylglutamate deformylase (EC 3.5.1.68)
  hutF (CPS_4352): Formiminoglutamic iminohydrolase (EC 3.5.3.13)

Biological process: Histidine utilization
Effector: cis-Urocanic acid
Regulator family: GntR/Others
Regulator locus tag: CPS_0910
Regulog: HutC - Alteromonadales
